Organism: Xylariaceae sp. AK1471

Genes, in cluster order
- xylB (HD806DRAFT_447862; KAI3325430.1): cytochrome P450 monooxygenase XylB
- xylA (HD806DRAFT_490300; KAI3325431.1): terpene synthase XylA
- xylC (HD806DRAFT_490301; KAI3325432.1): geranylgeranyl pyrophosphate synthase XylC

References: PMID 39489701

The cluster makes (-)-vinigrol or its analogue (FunBGCs FBGC00800).